# Phosphoribosylformylglycinamidine synthase subunit PurL (gene PURL, UniProt Q83FE8, HMDBP13459); also called FGAM synthase, Formylglycinamide ribonucleotide amidotransferase subunit II, Glutamine amidotransferase PurL, Phosphoribosylformylglycinamidine synthase subunit II, FGAR amidotransferase II, FGAR-AT II

Organism: Tropheryma whipplei str. Twist
EC: 6.3.5.3
Specific function: Part of the phosphoribosylformylglycinamidine synthase complex involved in the purines biosynthetic pathway. Catalyzes the ATP-dependent conversion of formylglycinamide ribonucleotide (FGAR) and glutamine to yield formylglycinamidine ribonucleotide (FGAM) and glutamate. The FGAM synthase complex is composed of three subunits. PurQ produces an ammonia molecule by converting glutamine to glutamate. PurL transfers the ammonia molecule to FGAR to form FGAM in an ATP-dependent manner. PurS interacts with PurQ and PurL and is thought to assist in the transfer of the ammonia molecule from PurQ to PurL.
Domains: AIRS (PF00586), AIRS_C (PF02769), FGAR-AT_linker (PF18072)

## Pathways
Biosynthesis of secondary metabolites (map01110); IMP biosynthesis via de novo pathway; Purine metabolism (map00230)

## Associated metabolites
Acetamidine

## Gene Ontology
Biological process: 'de novo' IMP biosynthetic process
Cellular component: cytoplasm
Molecular function: magnesium ion binding; ATP binding; phosphoribosylformylglycinamidine synthase activity

## References
PMID 12902375